Reaction class: C2y-C6a:C2y+*-*+O6a:C1y+O1a-C1c+O6a; O7x-O1a:C7x-*:C1y-C1c
KEGG reaction class RC00345 (atom-type changes at the reaction centre, the different atoms and the matched atoms)

[Substrate-product pairs]
Ascorbate / Threonate

[Reactions]
Ascorbate + Oxygen + H2O <=> Threonate + Oxalate (R00646)

[Pathways]
Ascorbate and aldarate metabolism (rn00053)
Metabolic pathways (rn01100)
